Pathway figure: IL-38 signaling pathways
Paper: IL-38: A New Player in Inflammatory Autoimmune Disorders. Lihui Xie, et al. Biomolecules. 2019 Aug;9(8):345. PMC6723600, F1
Candidate Homo sapiens genes, from OCR of the figure and alias matching: IL1R1, SIGIRR, MYD88

Caption: IL-38 signaling pathways. The N-terminus of IL-38 requires cleavage, but which protease(s) is responsible remains unknown. The process may involve an intra- or extracellular protease(s). IL-38 is mainly reported to exist in two forms—a truncated form and a full-length form. However, which form(s) of IL-38 is naturally present in the human body remains unknown. Interleukin-1 receptor 1 (IL-1R1) and IL-36R are activated by the agonists IL-1 and IL-36, respectively. The heterodimeric receptor complex consisting of IL-1R1 or IL-36R and interleukin-1 receptor accessory protein (IL-1RAcP) results in myeloid differentiation primary response 88 (MyD88) recruitment through the intracellular toll-interleukin 1 receptor (TIR) domain, and the downstream signaling pathways that are activated include (A) the nuclear factor kappa B (NF-κB) pathway and (B) the mitogen-activated protein kinase (MAPK) pathway through extracellular regulated protein kinases (ERK), p38 or c-Jun N-terminal kinase (JNK), which stimulate the activator protein-1 (AP-1). NF-κB and AP-1, then bind DNA and stimulate the production of pro-inflammatory cytokines and chemokines. In contrast, IL-38 acts as an antagonist of IL-1R1 and IL-36R, restraining the recruitment of IL-1RAcP and the binding of agonists, similar to what occurs for IL-1Ra and IL-36Ra. IL-1Ra and IL-36Ra recruit the inhibitory receptor single immunoglobulin IL-1R-related molecule (SIGIRR), which interferes with the TIR domain to exert antagonist properties, it remains unknown whether IL-38 can recruit SIGIRR. In addition, truncated IL-38 antagonizes IL-RAPL1 by recruiting a not-yet-identified inhibitory coreceptor and suppressing the JNK/AP1 pathway, full-length IL-38 activates the pathway.
